Identification and Functional Analysis of Trypanosoma cruzi Genes That Encode Proteins of the Glycosylphosphatidylinositol Biosynthetic Pathway
Identification and Functional Analysis of Trypanosoma cruzi Genes That Encode Proteins of the Glycosylphosphatidylinositol Biosynthetic Pathway. Mariana S. Cardoso, et al. PLoS Negl Trop Dis. 2013 Aug;7(8):e2369. PMC3738449, F1

(A) Structure of a T. cruzi GPI anchor, according to Previato et al. . (B) Proposed biosynthetic pathway of GPI anchor in the endoplasmic reticulum of T. cruzi. N-acetylglucosamine (GlcNAc) is added to phosphatidylinositol (PI) in step 1 and, during the following steps, deacetylation and addition of four mannose residues occur. The addition of ethanolamine-phosphate on the third mannose (step 7) enables the transferring of the completed GPI anchor to the C-terminal of a protein (step 8). Dolichol-P-mannose acts as a mannose donor for all mannosylation reactions that are part of the GPI biosynthesis. This pathway was based on the structure of the T. cruzi GPI and sequence homology of T. cruzi genes with genes known to encode components of this pathway in Saccharomyces cerevisiae, Homo sapiens, Trypanosoma brucei and Plasmodium falciparum. Not shown in the figure, free glycoinositolphospholipids (GIPLs), also present in the T. cruzi membrane, are likely to be by-products of the same GPI biosynthetic pathway.

Text mining of the figure suggests these Homo sapiens genes: DPM1, ADCY10, ADCY9, ADCY8, PIGA, PIGK, PIGQ, ADCY7, ADCY6, DPM2, ADCY1, ADCY4, ADCY5, ADCY2, ADCY3
